Kinetic measurements of one enzymatic reaction
Escherichia coli: 8-oxo-dGTP diphosphatase (EC 3.6.1.55), mutT (P08337). Source: Multiple enzyme activities of Escherichia coli MutT protein for sanitization of DNA and RNA precursor pools (PMID 15850400).
  forward direction; cofactor Mg2+; rate law Michaelis-Menten; recombinant; pH 8, 30 °C; concentration(GDP) 0.0001 to 0.005 M, Vmax 5.833e-05 mol s^-1 g^-1, Vmax/Km(GDP) 0.1667 l g^-1 s^-1, concentration(Mg2+) 0.008 M, Km(GDP) 0.00035 M
Homo sapiens: acid phosphatase (EC 3.1.3.2), ACP5 (P13686). Source: Purification and characterization of a tartrate-resistant acid phosphatase from human osteoclastomas (PMID 2775236).
  forward direction; tissue osteoclastoma cell; rate law Michaelis-Menten; pH 5.7, 25 °C; concentration(GDP) 0.00025 to 0.004 M, Km(GDP) 0.000348 M, concentration(unknown compound) 0.00025 to 0.004 M, kcat 86 s^-1, kcat/Km(GDP) 246 M^-1 s^-1

Reaction: H2O + GDP <-> Phosphate + GMP (SABIO-RK)